Leber hereditary optic neuropathy and dystonia
KEGG disease H01365
Category: Inherited metabolic disorder

Leber hereditary optic neuropathy and dystonia (LDYT) is a maternally-inherited mitochondrial disorder characterized by variable combinations of visual loss and progressive generalized dystonia. LDYT is a unique oxidative phosphorylation disorder caused by mutations in mitochondrial DNA.

[Genes]
- MT-ND6 (NADH dehydrogenase subunit 6)
- MT-ND4 (NADH dehydrogenase subunit 4)
- MT-ND1 (NADH dehydrogenase subunit 1)
- MT-ND3 (NADH dehydrogenase subunit 3)

[Pathways]
- Oxidative phosphorylation (hsa00190)

[Parent group]
- Optic atrophy
- Mitochondrial disease

[Classification]
- Human diseases in ICD-11 classification > 08 Diseases of the nervous system > Diseases of neuromuscular junction or muscle > Primary disorders of muscles > 8C73  Mitochondrial myopathies
- Human diseases in ICD-11 classification > 09 Diseases of the visual system > Disorders of the visual pathways or centres > 9C40  Disorder of the optic nerve

[Cross-references]
- ICD-11: 8C73.Y 9C40.B0
- MeSH: C536024
- OMIM: 500001

[References]
- Jun AS et al. A mitochondrial DNA mutation at nucleotide pair 14459 of the NADH dehydrogenase subunit 6 gene associated with maternally inherited Leber hereditary optic neuropathy and dystonia. Proc Natl Acad Sci U S A 91:6206-10 (1994) PMID:8016139
- Wang K et al. Mitochondrial ND3 as the novel causative gene for Leber hereditary optic neuropathy and dystonia. Neurogenetics 10:337-45 (2009) doi:10.1007/s10048-009-0194-0
- Spruijt L et al. A MELAS-associated ND1 mutation causing leber hereditary optic neuropathy and spastic dystonia. Arch Neurol 64:890-3 (2007) doi:10.1001/archneur.64.6.890
